Pathway: UDP-N-acetyl-alpha-D-glucosamine biosynthesis
Organism: Acetivibrio thermocellus (strain ATCC 27405 / DSM 1237 / JCM 9322 / NBRC 103400 / NCIMB 10682 / NRRL B-4536 / VPI 7372) (Clostridium thermocellum)

Class: Nucleotide-sugar biosynthesis

Sub-pathway: N-acetyl-alpha-D-glucosamine 1-phosphate from alpha-D-glucosamine 6-phosphate (route II)
Step 2 of 2: Bifunctional protein GlmU, gene glmU (Cthe_2629), UniProt A3DIP9, EC 2.7.7.23, 2.3.1.157
  alpha-D-glucosamine 1-phosphate + acetyl-CoA = N-acetyl-alpha-D-glucosamine 1-phosphate + CoA + H(+) [RHEA:13725]
  N-acetyl-alpha-D-glucosamine 1-phosphate + UTP + H(+) = UDP-N-acetyl-alpha-D-glucosamine + diphosphate [RHEA:13509]
  Cofactors: Mg(2+)
  Location: Cytoplasm
  Function: Catalyzes the last two sequential reactions in the de novo biosynthetic pathway for UDP-N-acetylglucosamine (UDP-GlcNAc). The C-terminal domain catalyzes the transfer of acetyl group from acetyl coenzyme A to glucosamine-1-phosphate (GlcN-1-P) to produce N-acetylglucosamine-1-phosphate (GlcNAc-1-P), which is converted into UDP-GlcNAc by the transfer of uridine 5-monophosphate (from uridine 5-triphosphate), a reaction catalyzed by the N-terminal domain.
  Evidence for the pathway: by sequence model

Sub-pathway: UDP-N-acetyl-alpha-D-glucosamine from N-acetyl-alpha-D-glucosamine 1-phosphate
Step 1 of 1: Bifunctional protein GlmU, gene glmU (Cthe_2629), UniProt A3DIP9, EC 2.7.7.23, 2.3.1.157
  alpha-D-glucosamine 1-phosphate + acetyl-CoA = N-acetyl-alpha-D-glucosamine 1-phosphate + CoA + H(+) [RHEA:13725]
  N-acetyl-alpha-D-glucosamine 1-phosphate + UTP + H(+) = UDP-N-acetyl-alpha-D-glucosamine + diphosphate [RHEA:13509]
  Cofactors: Mg(2+)
  Location: Cytoplasm
  Evidence for the pathway: by sequence model
